Conditions within the kidney that are conducive to C activation
All Things Complement. Joshua M. Thurman, et al. Clin J Am Soc Nephrol. 2016 Oct 7;11(10):1856-1866. PMC5053787, F3

Conditions within the kidney that are conducive to C activation. The C cascade is activated by distinct mechanisms at various ultrastructural locations within the kidney. Immune-complexes can deposit in the mesangium and at different locations within the glomerular capillary wall. In some diseases, autoantibodies bind to specific renal antigens. Other conditions in the kidney that favor C activation are increased concentrations of C proteins in the efferent vessels, low pH, increased local concentrations of C proteins due to production by tubular epithelial cells, and high concentrations of ammonia which can activate the alternative pathway. The glomerular basement membrane does not express C regulatory proteins, although factor H controls alternative pathway activation on the glomerular basement membrane. The apical surface of tubular epithelial cells also does not express C regulatory proteins, and alternative pathway proteins may be activated at this location in proteinuric conditions. EC, endothelial cell; PO, podocyte; fB, factor B; fD, factor D.
